Organism: Homo sapiens

Regulation collected from pathway and interaction resources:
Small molecules without a cited paper, each acts on [this gene product]: 2733526 [CancerDrugsDB]
Binding partners, no direction known: EBF1 [HPRD, SPIKE; PMID 9151733, 16713569]; PARP1 [HINT, HPRD, Lit-BM-17, SPIKE; PMID 14623329, 22863007, 16713569]; SMAD1 [HPRD, SPIKE; PMID 10660046, 16713569]; SMAD4 [HPRD, SPIKE; PMID 10660046, 16713569]; USP7 [HPRD, SPIKE; PMID 16713569]

Intercellular roles and location: intracellular

Target: ZNF423
Identifier: Q2M1K9
Protein name: Zinc finger protein 423